Candidate Homo sapiens genes, from OCR of the figure and alias matching: SOX4, WNT3A, CTNNB1, CCND1, SYP

Caption: Schematic diagram of the signaling pathway
Paper: MiR‐30a‐5p mediates epileptogenesis in epilepsy models by targeting SOX4 to regulate the Wnt/β‐catenin pathway. Zhenlin Yang, et al. Epilepsia Open. 2026 Jun;11(3). PMC13238734, F11
Pathway figure: MiR‐30a‐5p mediates epileptogenesis in epilepsy models by targeting SOX4 to regulate the Wnt/B‐catenin pathway
